Biotransformation rule bt0077: Peroxide -> primary Alcohol (EAWAG-BBD)

Aerobic Likelihood: Neutral
EAWAG-BBD Reaction(s):
- Octane hydroperoxide (CCCCCCCCOO) + NADH + H+ => 1-Octanol (CCCCCCCCO) + H2O + NAD+; catalysed by alkyl hydroperoxide reductase (EC 1.11.1.15); reference: Poole LB. Biochemistry (1996) 35(1): 65-75.
Enzymes whose known reactions match this rule in silico (enviLink): alkyl hydroperoxide reductase (EC 1.11.1.26).